EC 1.1.1.157: 3-hydroxybutyryl-CoA dehydrogenase (BRENDA)
Synonyms: (S)-3-hydroxybutyryl-CoA dehydrogenase, beta-hydroxybutyryl coenzyme A dehydrogenase, beta-hydroxybutyryl-CoA dehydrogenase, BHB, BHBD, CP 26, CP26, DebiaDRAFT_04571, dehydrogenase, L-3-hydroxybutyryl coenzyme A (nicotinamide adenine dinucleotide phosphate), HBD, L(+)-3-hydroxybutyryl-CoA dehydrogenase, L-(+)-3-hydroxybutyryl-CoA dehydrogenase, Msed_0399
KEGG pathways: Benzoate degradation; Biosynthesis of secondary metabolites; Butanoate metabolism; Fatty acid degradation; Glyoxylate and dicarboxylate metabolism; Lysine degradation; Microbial metabolism in diverse environments; Phenylalanine metabolism; Tryptophan metabolism
BRENDA pathways: CO2 fixation in Crenarchaeota; adipate degradation; butanoate fermentation; phenylacetate degradation (aerobic); tryptophan metabolism
MetaCyc pathways: (R)- and (S)-3-hydroxybutanoate biosynthesis (engineered); 2-methylpropene degradation; 3-hydroxypropanoate/4-hydroxybutanate cycle; L-glutamate degradation V (via hydroxyglutarate); acetyl-CoA fermentation to butanoate; adipate biosynthesis; adipate degradation; benzoyl-CoA degradation I (aerobic); crotonate fermentation (to acetate and cyclohexane carboxylate); ethylmalonyl-CoA pathway; glutaryl-CoA degradation; methyl tert-butyl ether degradation; oleate beta-oxidation; phenylacetate degradation I (aerobic); polyhydroxybutanoate biosynthesis; pyruvate fermentation to butanoate; pyruvate fermentation to butanol I; pyruvate fermentation to butanol II (engineered); pyruvate fermentation to hexanol (engineered)

Protein in Clostridium kluyveri: studied in [Hartmanis 1985, Sliwkowski 1984, Madan 1973]
Natural substrates and products in Clostridium kluyveri: 3-acetoacetyl-CoA + NADPH + H+ <=> (S)-3-hydroxybutanoyl-CoA + NADP+ [Sliwkowski 1984]; 3-acetoacetyl-CoA + NADPH + H+ -> (S)-3-hydroxybutanoyl-CoA + NADP+ (synthesis of butyrate) [Madan 1973]
Substrates and products in Clostridium kluyveri: 3-acetoacetyl-CoA + NADPH + H+ -> (S)-3-hydroxybutanoyl-CoA + NADP+ [Hartmanis 1985]; 3-acetoacetyl-CoA + NADPH + H+ <=> (S)-3-hydroxybutanoyl-CoA + NADP+ (NADPH-dependent enzyme specific for 3-hydroxybutyryl-CoA) [Sliwkowski 1984]; 3-acetoacetyl-CoA + NADPH + H+ <=> (S)-3-hydroxybutanoyl-CoA + NADP+ (the oxidation of (S)-3-hydroxybutanoyl-CoA at pH 9.5 proceeds with 7% of the rate of the 3-acetoacetyl-CoA reduction. At pH 6.5, the reduction of 3-acetoacetyl-CoA is 14times faster than the oxidation of (S)-3-hydroxybutanoyl-CoA.The enzyme does not oxidize 3-hydroxyvaleryl-CoA or 3-hydroxycaproyl-CoA) [Madan 1973]
Cofactors in Clostridium kluyveri: NADPH (specific for NADPH) [Sliwkowski 1984]; NADP+ [Madan 1973]; NADPH (the rate with NADH is below 0.25% of that with NADPH) [Madan 1973]
Metals and ions in Clostridium kluyveri: selenium (the enzyme contains selenomethionine. Incorporation of selenium into the enzyme occurs randomly and is not required for any specific function) [Hartmanis 1985]
Inhibitors (-) in Clostridium kluyveri: 5,5'-dithiobis(2-nitrobenzoic acid) (0.05 mM, 80% inhibition) [Madan 1973]; iodoacetamide (1 mM, slight inhibition) [Madan 1973]; N-ethylmaleimide (1 mM, slight inhibition) [Madan 1973]; p-chloromercuribenzoate (1 mM, complete inhibition) [Madan 1973]
KM in Clostridium kluyveri: 0.05 mM for 3-acetoacetyl-CoA (pH 6.5, 25°C) [Madan 1973]; 0.07 mM for NADPH (pH 6.5, 25°C) [Madan 1973]
Specific activity in Clostridium kluyveri: 292 µmol/min/mg (pH 6.5, 25°C) [Hartmanis 1985, Sliwkowski 1984]; 445 µmol/min/mg (reduction of 3-acetoacetyl-CoA, pH 6.5, 25°C) [Madan 1973]
Subunits in Clostridium kluyveri: x * 33500, SDS-PAGE [Sliwkowski 1984]; octamer (8 * 26000, SDS-PAGE) [Madan 1973]
Molecular weight in Clostridium kluyveri: 33500 Da (x * 33500, SDS-PAGE) [Sliwkowski 1984]; 26000 Da (8 * 26000, SDS-PAGE) [Madan 1973]; 215000 Da (gel filtration) [Madan 1973]; 220000 Da (equilibrium sedimentation) [Madan 1973]
pH optimum in Clostridium kluyveri: 6.5 (assay at) [Hartmanis 1985, Sliwkowski 1984]; 6.5 (at the pH optimum 6.5 the reduction of 3-acetoacetyl-CoA is 14times faster than the oxidation of (S)-3-hydroxybutanoyl-CoA at its pH optimum 9.5) [Madan 1973]; 9.5 (at the pH optimum 6.5 the reduction of 3-acetoacetyl-CoA is 14times faster than the oxidation of (S)-3-hydroxybutanoyl-CoA at its pH optimum 9.5) [Madan 1973]
pH range in Clostridium kluyveri: 5-7.5 (pH 5: about 35% of maximal activity, pH 7.5: about 55% of maximal activity, reduction of 3-acetoacetyl-CoA) [Madan 1973]
Temperature optimum in Clostridium kluyveri: 25 °C (assay at) [Hartmanis 1985, Sliwkowski 1984, Madan 1973]
pI in Clostridium kluyveri: 7.8 (isoelectric focusing, pH 3.5-10.0) [Sliwkowski 1984]
Purification in Clostridium kluyveri: simultaneous single-step purification of thiolase and NADP-dependent 3-hydroxybutyryl-CoA dehydrogenase [Sliwkowski 1984]
Names used in Clostridium kluyveri: L(+)-3-hydroxybutyryl-CoA dehydrogenase [Madan 1973]

Protein in Clostridium acetobutylicum: studied in [Takenoya 2018]
Natural substrates and products in Clostridium acetobutylicum: 3-acetoacetyl-CoA + NADH + H+ -> (S)-3-hydroxybutyryl-CoA + NAD+ [Takenoya 2018]
Cofactors in Clostridium acetobutylicum: NADH [Takenoya 2018]
KM in Clostridium acetobutylicum: 0.0096 mM for 3-acetoacetyl-CoA (mutant enzyme H138A, at pH 7.5 and 37°C) [Takenoya 2018]; 0.0168 mM for NADH (mutant enzyme H138A, at pH 7.5 and 37°C) [Takenoya 2018]; 0.0227 mM for 3-acetoacetyl-CoA (wild type enzyme, at pH 7.5 and 37°C) [Takenoya 2018]; 0.0314 mM for NADH (wild type enzyme, at pH 7.5 and 37°C) [Takenoya 2018]
kcat in Clostridium acetobutylicum: 93.8 s-1 for NADH (mutant enzyme H138A, at pH 7.5 and 37°C) [Takenoya 2018]; 104.3 s-1 for 3-acetoacetyl-CoA (mutant enzyme H138A, at pH 7.5 and 37°C) [Takenoya 2018]; 8500 s-1 for NADH (wild type enzyme, at pH 7.5 and 37°C) [Takenoya 2018]; 13000 s-1 for 3-acetoacetyl-CoA (wild type enzyme, at pH 7.5 and 37°C) [Takenoya 2018]
kcat/KM in Clostridium acetobutylicum: 5600 mM-1 s-1 for NADH (mutant enzyme H138A, at pH 7.5 and 37°C) [Takenoya 2018]; 11000 mM-1 s-1 for 3-acetoacetyl-CoA (mutant enzyme H138A, at pH 7.5 and 37°C) [Takenoya 2018]; 270000 mM-1 s-1 for NADH (wild type enzyme, at pH 7.5 and 37°C) [Takenoya 2018]; 630000 mM-1 s-1 for 3-acetoacetyl-CoA (wild type enzyme, at pH 7.5 and 37°C) [Takenoya 2018]
Variants in Clostridium acetobutylicum: H138A (the mutant shows a slightly lower Km value and a significantly lower kcat value than the wild type enzyme) [Takenoya 2018]; N188A (the mutant abolishes the enzyme activity) [Takenoya 2018]; S117A (the mutant abolishes the enzyme activity) [Takenoya 2018]
Subunits in Clostridium acetobutylicum: hexamer [Takenoya 2018]
Crystal structure in Clostridium acetobutylicum: apo and NAD+-bound enzyme forms, hanging drop vapor diffusion method. NAD+-bound crystals grow using a reservoir solution consisting of 17.5% (w/v) PEG 3350, 200 mM sodium thiocyanate. Apo crystals grow using a reservoir solution consisting of 1.25% (w/v) PEG 400, 2.2 M ammonium sulfate, 0.1 M HEPES-NaOH pH 7.5 [Takenoya 2018]
Cloning in Clostridium acetobutylicum: expressed in Escherichia coli Rosetta 2(DE3) cells [Takenoya 2018]
Purification in Clostridium acetobutylicum: Ni cOmplete column chromatography and Mono Q column chromatography [Takenoya 2018]
Names used in Clostridium acetobutylicum: (S)-3-hydroxybutyryl-CoA dehydrogenase [Takenoya 2018]; HBD [Takenoya 2018]

Protein in Desulfococcus biacutus: studied in [Frey 2018]
Natural substrates and products in Desulfococcus biacutus: (S)-3-hydroxybutanoyl-CoA + NAD+ <=> 3-acetoacetyl-CoA + NADH + H+ [Frey 2018]; 3-acetoacetyl-CoA + NADH + H+ <=> (S)-3-hydroxybutanoyl-CoA + NAD+ [Frey 2018]; 3-hydroxybutyryl-CoA + NAD+ -> 3-acetoacetyl-CoA + NADH + H+ [Frey 2018]
Substrates and products in Desulfococcus biacutus: no reaction is observed with NADP+ [Frey 2018]
Cofactors in Desulfococcus biacutus: NAD+ [Frey 2018]; NAD+ (dependent on) [Frey 2018]
Specific activity in Desulfococcus biacutus: 14.1 µmol/min/mg (reduction of 250 mM acetoacetyl-CoA in the presence of 0.5 mM NADH, at pH 8.0 and 30°C) [Frey 2018]; 23.3 µmol/min/mg (oxidation of 0.05 mM 3-hydroxybutyryl-CoA in the presence of 5 mM NAD+, at pH 8.0 and 30°C) [Frey 2018]
Expression in Desulfococcus biacutus: up-regulated (the enzyme expression is strongly induced in acetone-grown cells) [Frey 2018]
Source tissue in Desulfococcus biacutus: culture condition:acetone-grown cell [Frey 2018]
Subunits in Desulfococcus biacutus: x * 28000, calculated from amino acid sequence [Frey 2018]; x * 31000, His6-tagged enzyme, SDS-PAGE [Frey 2018]
Cloning in Desulfococcus biacutus: expressed in Escherichia coli Rosetta 2 cells [Frey 2018]
Purification in Desulfococcus biacutus: Ni-NTA column chromatography [Frey 2018]; Ni-NTA column chromatography, and Superdex 200 gel filtration [Frey 2018]
Names used in Desulfococcus biacutus: DebiaDRAFT_04571 [Frey 2018]

Protein in Alkalihalophilus marmarensis: studied in [Atakav 2021]
Natural substrates and products in Alkalihalophilus marmarensis: 3-acetoacetyl-CoA + NADPH + H+ -> (S)-3-hydroxybutanoyl-CoA + NADP+ [Atakav 2021]
Cofactors in Alkalihalophilus marmarensis: NADPH [Atakav 2021]
Function in Alkalihalophilus marmarensis: metabolism (an increase in the NADPH level and the activity of 3-hydroxybutyryl-CoA dehydrogenase can increase the accumulation of polyhydroxybutyrate in the cells of Bacillus marmarensis) [Atakav 2021]
Names used in Alkalihalophilus marmarensis: (S)-3-hydroxybutyryl-CoA dehydrogenase [Atakav 2021]; BHB [Atakav 2021]; CP26 [Atakav 2021]

Protein in Desulfococcus biacutus KMRActS (DSM 5651) / Desulfococcus biacutus KMRActS DSM 5651: studied in [Frey 2018]
Natural substrates and products in Desulfococcus biacutus KMRActS (DSM 5651) / Desulfococcus biacutus KMRActS DSM 5651: (S)-3-hydroxybutanoyl-CoA + NAD+ <=> 3-acetoacetyl-CoA + NADH + H+ [Frey 2018]; 3-acetoacetyl-CoA + NADH + H+ <=> (S)-3-hydroxybutanoyl-CoA + NAD+ [Frey 2018]; 3-hydroxybutyryl-CoA + NAD+ -> 3-acetoacetyl-CoA + NADH + H+ [Frey 2018]
Substrates and products in Desulfococcus biacutus KMRActS (DSM 5651) / Desulfococcus biacutus KMRActS DSM 5651: no reaction is observed with NADP+ [Frey 2018]

Protein in Clostridium scatologenes: A0A0E3GR61 [Fluechter 2019]
Cofactors in Clostridium scatologenes: NADP+ [Fluechter 2019]
Cloning in Clostridium scatologenes: expressed in Clostridium coskatii and Clostridium ljungdahlii [Fluechter 2019]
Names used in Clostridium scatologenes: HBD [Fluechter 2019]

Protein in Metallosphaera sedula: Msed_0399 (A4YDS4) [Hawkins 2014]
Names used in Metallosphaera sedula: (S)-3-hydroxybutyryl-CoA dehydrogenase [Hawkins 2014]; Msed_0399 (locus name) [Hawkins 2014]

Protein in Alkalihalophilus marmarensis GMBE 72T: studied in [Atakav 2021]
Natural substrates and products in Alkalihalophilus marmarensis GMBE 72T: 3-acetoacetyl-CoA + NADPH + H+ -> (S)-3-hydroxybutanoyl-CoA + NADP+ [Atakav 2021]

Function in Mycobacterium tuberculosis: physiological function (null mutant shows no significant differences from the wild-type strain with regard to lipid composition, utilization of different fatty acid carbon sources and tolerance to various stresses) [Taylor 2010]

Protein in Metallosphaera sedula DSM 5348: Msed_0399 (A4YDS4) [Hawkins 2014]

References:
[Hartmanis 1985] Hartmanis, M.G.N.; Sliwkowski, M.X. Selenomethionine-containing thiolase and 3-hydroxybutyryl-CoA dehydrogenase from Clostridium kluyveri (1985), Curr. Top. Cell. Regul., 27, 479-486.
[Sliwkowski 1984] Sliwkowski, M.X.; Hartmanis, M.G.N. Simultaneous single-step purification of thiolase and NADP-dependent 3-hydroxybutyryl-CoA dehydrogenase from Clostridium kluyveri (1984), Anal. Biochem., 141, 344-347.
[Madan 1973] Madan, V.K.; Hillmer, P.; Gottschalk, G. Purification and properties of NADP-dependent L(+)-3-hydroxybutyryl-CoA dehydrogenase from Clostridium kluyveri (1973), Eur. J. Biochem., 32, 51-56.
[Taylor 2010] Taylor, R.C.; Brown, A.K.; Singh, A.; Bhatt, A.; Besra, G.S. Characterization of a beta-hydroxybutyryl-CoA dehydrogenase from Mycobacterium tuberculosis (2010), Microbiology, 156, 1975-1982.
[Hawkins 2014] Hawkins, A.B.; Adams, M.W.; Kelly, R.M. Conversion of 4-hydroxybutyrate to acetyl coenzyme A and its anapleurosis in the Metallosphaera sedula 3-hydroxypropionate/4-hydroxybutyrate carbon fixation pathway (2014), Appl. Environ. Microbiol., 80, 2536-2545.
[Fluechter 2019] Fluechter, S.; Follonier, S.; Schiel-Bengelsdorf, B.; Bengelsdorf, F.R.; Zinn, M. Anaerobic production of poly(3-hydroxybutyrate) and its precursor 3?hydroxybutyrate from synthesis gas by autotrophic clostridia (2019), Biomacromolecules, 20, 3271-3282 .
[Takenoya 2018] Takenoya, M.; Taguchi, S.; Yajima, S. Crystal structure and kinetic analyses of a hexameric form of (S)-3-hydroxybutyryl-CoA dehydrogenase from Clostridium acetobutylicum (2018), Acta Crystallogr. Sect. F, 74, 733-740 .
[Frey 2018] Frey, J.; Schneider, F.; Huhn, T.; Spiteller, D.; Schink, B.; Schleheck, D. Two enzymes of the acetone degradation pathway of Desulfococcus biacutus coenzyme B12-dependent 2-hydroxyisobutyryl-CoA mutase and 3-hydroxybutyryl-CoA dehydrogenase (2018), Environ. Microbiol. Rep., 10, 283-292 .
[Atakav 2021] Atakav, Y.; Pinar, O.; Kazan, D. Investigation of the physiology of the obligate alkaliphilic Bacillus marmarensis GMBE 72T considering its alkaline adaptation mechanism for poly(3-hydroxybutyrate) synthesis (2021), Microorganisms, 9, 462 .